Pathway figure: Mitochondrial and Endoplasmic Reticulum Reactive Oxygen Species Production in Models of Perinatal Brain Injury
Paper: The Role of Mitochondrial and Endoplasmic Reticulum Reactive Oxygen Species Production in Models of Perinatal Brain Injury. Gagandeep Singh-Mallah, et al. Antioxid Redox Signal. 2019 Sep 20;31(9):643-663. PMC6657303, F4
Text mining of the figure suggests these Homo sapiens genes: KEAP1, ATF4, EIF2A, BAX, ATF6, BCL2, NLRP3

Caption: Schematic depiction of proadaptive and proapoptotic UPR pathways following ER stress. Protein misfolding triggers ER stress, which activates the UPR. UPR is aimed to restore homeostasis via proadaptive signaling; however, chronic/severe ER stress leads to cell death via the proapoptotic pathway. UPR is mediated via three transmembrane ER stress-sensors: IRE1, ATF6, and PERK. The three ER stress sensors are normally inactivated through binding with the molecular chaperone, Grp78. Misfolded proteins sequester Grp78 away, leading to activation of these proteins via either phosphorylation (PERK and IRE1) or translocation and cleavage at Golgi apparatus (ATF6). Several components of the proadaptive and proapoptotic UPR are activated following neonatal hypoxic–ischemic brain injury and contribute to ROS production/detoxification. See the section for details. AP-1, activator protein-1; ATF4, activating transcription factor 4; ATF6, activating transcription factor-6; BAK, Bcl-2-associated K protein; BAX, Bcl-2 associated X protein; Bcl-2, B cell lymphoma 2; Bim, Bcl-2 interacting mediator of cell death; CHOP, C/EBP homologous protein; eIF2α, eukaryotic translation initiation factor 2 subunit α; GADD34, DNA damage inducible gene 34; Grp78, 78 kDa glucose-regulated protein; IKK, inhibitor of kappa B kinase; IRE1, inositol-requiring protein; JNK, c-Jun N-terminal kinases; KEAP1, kelch-like ECH-associated protein 1; MPTP, mitochondrial permeability transition pore; NFκB, nuclear factor κ-B; NLRP3, nucleotide-binding domain, leucine-rich-containing family, pyrin domain-containing-3; NRF2, nuclear factor erythroid 2-related factor 2; PERK, RNA-activated protein kinase-like endoplasmic reticulum kinase; TXNIP, thioredoxin interacting protein; UPR, unfolded protein response; XBP1s, spliced variant of X-box binding protein; XBP1u, unspliced variant of X-box binding protein. Color images are available online.
